Pathway figure: Inflammation and thrombosis in ARDS and how they contribute to PH
Paper: Mechanisms of Pulmonary Hypertension in Acute Respiratory Distress Syndrome (ARDS). Lucy Revercomb, et al. Front Mol Biosci. 2020;7:624093. PMC7848216, F2
Text mining of the figure suggests these Homo sapiens genes: TF, VIL1, IL6, TNF, IL10, SERPINE1, TAT

Caption: Inflammation and thrombosis in ARDS and how they contribute to PH. Injury to the alveolar-capillary interface in ARDS leads to the release of tissue factor from the endothelial cells and induces coagulation through the extrinsic pathway. The penultimate mediator of coagulation, thrombin (dark red triangle), interacts with proteinase-associated receptors (PARs, dark red receptor) to promote inflammation (increase in IL-6, TNF-α, and IL-10) and suppress several negative regulatory elements of coagulation (decrease in Protein C, thrombin antithrombin complexes—TATs, anticoagulants; increase in plasminogen activator inhibitor 1—PAI-1). This leads to downstream effects of inflammatory cytokines (IL-6 and TNF-α) that include vascular remodeling and vasoconstriction, which overwhelm the protective effects of anti-inflammatory cytokine IL-10 and further incite thrombosis.
